Urea degradation in Methylibium petroleiphilum (strain ATCC BAA-1232 / LMG 22953 / PM1)

Class: Nitrogen metabolism

Sub-pathway: CO(2) and NH(3) from urea (urease route)
Step 1 of 1: Urease subunit gamma, gene ureA (Mpe_A0669), UniProt A2SDJ2, EC 3.5.1.5
  urea + 2 H2O + H(+) = hydrogencarbonate + 2 NH4(+) [RHEA:20557]
  Location: Cytoplasm
  Evidence for the pathway: by sequence model
Step 1 of 1: Urease subunit beta, gene ureB (Mpe_A0668), UniProt A2SDJ1, EC 3.5.1.5
  urea + 2 H2O + H(+) = hydrogencarbonate + 2 NH4(+) [RHEA:20557]
  Location: Cytoplasm
  Evidence for the pathway: by sequence model
Step 1 of 1: Urease subunit alpha, gene ureC (Mpe_A0667), UniProt A2SDJ0, EC 3.5.1.5
  urea + 2 H2O + H(+) = hydrogencarbonate + 2 NH4(+) [RHEA:20557]
  Cofactors: Ni cation
  Location: Cytoplasm
  Evidence for the pathway: by sequence model
